Organism: Homo sapiens
Type: enzyme
Location: Cytoplasmic
Domains: Peptidase_M10 (PF00413)

## Associated metabolites
Fenofibrate (PMID 17353509, 17606858)

## Gene Ontology
Component: extracellular matrix; extracellular matrix (sensu metazoa)
Function: endopeptidase activity; metalloendopeptidase activity; metallopeptidase activity; peptidase activity; catalytic activity; hydrolase activity
Process: proteolysis; cellular protein metabolism; physiological process; metabolism; macromolecule metabolism; protein metabolism

## References
PMID 9653642

Protein: Metalloproteinase (gene mmp20, UniProt O43923, HMDBP02293)